Compound: 2-Methyl-3-n-amyl-pyrrole
KEGG compound C21572
Also called: 2-Methyl-3-pentylpyrrole; 2-Methyl-3-amylpyrrole

## Properties
  Formula: C10H17N
  Exact mass: 151.1361
  Mol weight: 151.25

## Reactions
  2-Methyl-3-n-amyl-dihydropyrrole + FAD <=> 2-Methyl-3-n-amyl-pyrrole + FADH2 (R11661)
  4-Methoxy-2,2'-bipyrrole-5-carbaldehyde + 2-Methyl-3-n-amyl-pyrrole + ATP <=> Prodigiosin + ADP + Orthophosphate (R11662)

## Pathways
  Prodigiosin biosynthesis (map00333)
  Metabolic pathways (map01100)
  Biosynthesis of secondary metabolites (map01110)

## Modules
  Prodigiosin biosynthesis, L-proline => prodigiosin (M00837)

## Cross-references
  CAS: 18320-91-7
  PubChem: 340076553
